2 Fe(3+) + FADH2 = 2 Fe(2+) + FAD + 3 H(+)
Rhea reaction RHEA:30155

Left side:
- 2 x Fe(3+) [iron(3+)]: CHEBI:29034; formula Fe, charge 3; SMILES [Fe+3]
- FADH2 [FADH2(2−)]: CHEBI:58307; formula C27H33N9O15P2, charge -2; SMILES Cc1cc2c(cc1C)N(C[C@H](O)[C@H](O)[C@H](O)COP(=O)([O-])OP(=O)([O-])OC[C@H]1O[C@@H](n3cnc4c(N)ncnc43)[C@H](O)[C@@H]1O)c1[nH]c(=O)[nH]c(=O)c1N2
Right side:
- 2 x Fe(2+) [iron(2+)]: CHEBI:29033; formula Fe, charge 2; SMILES [Fe+2]
- FAD [FAD(3−)]: CHEBI:57692; formula C27H30N9O15P2, charge -3; SMILES Cc1cc2nc3c(=O)[n-]c(=O)nc-3n(C[C@H](O)[C@H](O)[C@H](O)COP(=O)([O-])OP(=O)([O-])OC[C@H]3O[C@@H](n4cnc5c(N)ncnc54)[C@H](O)[C@@H]3O)c2cc1C
- 3 x H(+) [hydron]: CHEBI:15378; formula H, charge 1; SMILES [H+]
Reaction SMILES (left to right): [Fe+3].[Fe+3].CC1=CC2=C(C=C1C)N(C[C@H](O)[C@H](O)[C@H](O)COP(=O)([O-])OP(=O)([O-])OC[C@H]1O[C@@H](N3C=NC4=C3N=CN=C4N)[C@H](O)[C@@H]1O)C1=C(N2)C(=O)NC(=O)N1>>[Fe+2].[Fe+2].CC1=CC2=C(C=C1C)N(C[C@H](O)[C@H](O)[C@H](O)COP(=O)([O-])OP(=O)([O-])OC[C@H]1O[C@@H](N3C=NC4=C3N=CN=C4N)[C@H](O)[C@@H]1O)C1=NC(=O)[N-]C(=O)C1=N2.[H+].[H+].[H+]
Status: approved, chemically balanced.

Literature: PMID:3305505
